Type VII secretion system
Bacteria and Archaea, COG database 2024

Orthologous groups:
- EccA: AAA family ATPase, includes type VII secretion system ATPase EccA (COG1223; category intracellular trafficking, secretion, and vesicular transport; PMID 28400297, 35590245; PDB 1F3V)
- EccB: ESX-1 (type VII) secretion system protein EccB (COG6049; category intracellular trafficking, secretion, and vesicular transport; PMID 19876390, 31172908, 33410158; PDB 5EBD)
- EccE: ESX-1 (type VII) secretion system protein EccE (COG6050; category intracellular trafficking, secretion, and vesicular transport; PMID 19876390, 31172908, 33410158; PDB 6LAR)
- EssA: ESX-1 (type VII) secretion system protein EssA/YueC (COG6051; category intracellular trafficking, secretion, and vesicular transport; PMID 19876390, 31172908, 33410158)
- EspE: ESX-1 (type VII) secretion-associated protein EspE (COG6052; category intracellular trafficking, secretion, and vesicular transport; PMID 19876390, 31172908, 33410158)
- EspF: ESX-1 (type VII) secretion-associated protein EspF (COG6053; category intracellular trafficking, secretion, and vesicular transport; PMID 19876390, 31172908, 33410158)
- EspG: ESX-1 (type VII) secretion-associated protein EspG (COG6054; category intracellular trafficking, secretion, and vesicular transport; PMID 19876390, 31172908, 33410158; PDB 5DLB)
- EspH: ESX-1 (type VII) secretion-associated protein EspD/EspH (COG6055; category intracellular trafficking, secretion, and vesicular transport; PMID 19876390, 31172908, 33410158)
- EspJ: ESX-1 (type VII) secretion-associated protein EspJ (COG6056; category intracellular trafficking, secretion, and vesicular transport; PMID 19876390, 31172908, 33410158)
- EspK: ESX-1 (type VII) secretion-associated protein EccK/EspK (COG6057; category intracellular trafficking, secretion, and vesicular transport; PMID 19876390, 31172908, 36463964; PDB 8AKO)
- EccC: ESX-1 (type VII) secretion system protein EccC (COG6062; category intracellular trafficking, secretion, and vesicular transport; PMID 19876390, 31172908, 33410158; PDB 4NH0)
